Pathway figure: A, diagram of the workflow of mitochondrial proteomic studies
Paper: Proteomic and Metabolic Analyses of S49 Lymphoma Cells Reveal Novel Regulation of Mitochondria by cAMP and Protein Kinase A. Andrea Wilderman, et al. J Biol Chem. 2015 Sep 4;290(36):22274-22286. PMC4571978, F1
Possible Mus musculus genes, matched automatically to the figure's text: Set, Ctrl, Kin, Cad

Caption: A, diagram of the workflow of mitochondrial proteomic studies. Proteins from mitochondria-enriched fractions of WT and kin− S49 cell were digested in three biological replicates of cells (WT control, WT treated for 6 or 16 h with CPT-cAMP (100 μm), kin− control, and kin− cells treated for 6 or 16 h with 100 μm CPT-cAMP). After digestion, peptides were desalted and labeled with iTRAQ reagents, and the labeled peptides from each sample were pooled and then separated by online two-dimensional LC with (PQD/CAD) pulsed Q dissociation-collision/collision0activated dissociation) acquisition on an LTQ-Orbitrap. Raw data for protein identification and quantitation were obtained using Spectrum Mill. Functional categories of proteins whose level of expression was increased or decreased were assigned according to the results of the DAVID bioinformatics tool. B, location of proteins with PKA-dependent increases within BCAA degradation pathway. Proteins related to degradation of leucine, isoleucine, and valine show PKA-dependent increases in WT S49 cells incubated for 16 h with CPT-cAMP. 1, Bcat2 (BCAA transferase, mitochondrial precursor) mediates the first step in the degradation of each BCAA. 2, Acadm (medium-chain specific acyl-CoA dehydrogenase, mitochondrial precursor) catalyzes a reversible step in the degradation of all three BCAA. Acads (short-chain specific acyl-CoA dehydrogenase, mitochondrial precursor) (3) and Acadsb (short/branched-chain specific acyl-CoA dehydrogenase, mitochondrial precursor) (4) catalyze steps in valine and isoleucine degradation. 5, Hibch (3-hydroxyisobutyryl-CoA hydrolase, mitochondrial precursor) is unique to valine degradation. 6, Acat1 (acetyl-CoA acetyltransferase, mitochondrial precursor) reversibly catalyzes the conversion of acetyl-CoA to acetoacetyl-CoA. 7, Mccc1 (methylcrotonoyl-CoA carboxylase subunit α, mitochondrial precursor is unique to leucine degradation. 8, Hmgcs2 (hydroxymethylglutaryl-CoA synthase, mitochondrial precursor) converts acetoacetyl-CoA to (S)-3-hydroxy-3-methylglutaryl-CoA, which can be converted further to acetoacetate and acetyl-CoA and is, therefore, involved in ketone body oxidation. This pathway map is based on the (human) KEGG (Kyoto Encyclopedia of Genes and Genomes) valine, leucine, and isoleucine degradation pathway.
